MNXR151350: Allose 6-phosphate isomerase

Reaction: D-allulose 6-phosphate (MNXM1104516) = D-allose 6-phosphate (MNXM735357)
Mass and charge balanced.
Compounds:
- D-allulose 6-phosphate (MNXM1104516; chebi:61519), C6H11O9P, charge -2, SMILES O=C(CO)[C@H](O)[C@H](O)[C@H](O)COP(=O)([O-])[O-]
- D-allose 6-phosphate (MNXM735357; chebi:58328), C6H11O9P, charge -2, SMILES O=C[C@H](O)[C@H](O)[C@H](O)[C@H](O)COP(=O)([O-])[O-]
EC numbers: 5.3.1.6 (ribose-5-phosphate isomerase)

The same reaction in each source database:
- BiGG ALLPI (Allose 6-phosphate isomerase): Allulose 6-phosphate = D-Allose 6-phosphate
- Rhea 28430: D-allose 6-phosphate = D-allulose 6-phosphate
- SABIO-RK 15050: D-Allose 6-phosphate = D-Psicose 6-phosphate
